ACTG2: pathway-derived functional interactions
Reactome functional interaction network. Organism: Homo sapiens.

- ACTG2 is acted on by [catalysis, same complex, shared input] CTNNB1.
- ACTG2 is acted on by [catalysis, same complex] ARPC5.
- ACTG2 is acted on by [catalysis] ADAM17, ARPC4, MMP1, MMP13, MMP14, MMP15, MMP16, MMP19, MMP2, MMP20, MMP21, MMP23B, MMP24, MMP25, MMP27, MMP7, MMP8, MMP9, NFATC1, NFATC2, NFATC3, NFATC4, RAC1, RHOG, RHOJ, RHOQ.
- ACTG2 is functionally linked, without direction, to [same complex, shared input] AP2A1, AP2A2, CDH1, CDH10, CDH11, CDH12, CDH13, CDH15, CDH16, CDH17, CDH18, CDH19, CDH20, CDH22, CDH23, CDH24, CDH3, CDH4, CDH5, CDH6, CDH7, CDH8, CDH9, CDHR1, CDHR2, CELSR1, CELSR2, CELSR3, DCHS1, FAT1, FAT2, HIP1, HTT, MYH1, MYH10, MYH11, MYH13, MYH14, MYH2, MYH3, MYH4, MYH6, MYH7, MYH7B, MYH8, MYH9, PCDH1, PCDH10, PCDH11X, PCDH11Y, PCDH12, PCDH15, PCDH20, PCDH7, PCDH8, PCDH9, PCDHA1, PCDHA10, PCDHA11, PCDHA12, PCDHA13, PCDHA2, PCDHA3, PCDHA4, PCDHA5, PCDHA6, PCDHA7, PCDHA8, PCDHA9, PCDHAC1, PCDHAC2, PCDHB1, PCDHB10, PCDHB11, PCDHB12, PCDHB13, PCDHB14, PCDHB15, PCDHB16, PCDHB2, PCDHB3, PCDHB4, PCDHB5, PCDHB6, PCDHB7, PCDHB8, PCDHGA1, PCDHGA10, PCDHGA11, PCDHGA12, PCDHGA2, PCDHGA3, PCDHGA5, PCDHGA6, PCDHGA7, PCDHGA8, PCDHGB1, PCDHGB2, PCDHGB4, PCDHGB6, PCDHGB7, PCDHGC3, PCDHGC4, PCDHGC5.
- ACTG2 is functionally linked, without direction, to [same complex] ARPC1A, ARPC1B, ARPC5L, CTNNA1, CTNNA2, JUP.